# 10-Formyltetrahydrofolylpolyglutamate
KEGG compound C05929
Also called: 10-Formyl-THF-polyglutamate

Properties:
  Formula: C25H30N8O10(C5H7NO3)n-2

Reactions:
  n-1 ATP + (6R)-10-Formyltetrahydropteroyldiglutamate + n-1 L-Glutamate <=> n-1 ADP + n-1 Orthophosphate + 10-Formyltetrahydrofolylpolyglutamate (R05197, EC 6.3.2.17)

Cross-references:
  PubChem: 8217
